Reaction: ATP + L-Glutamate + tRNA(Glu) <-> Diphosphate + AMP + L-Glutamyl-tRNA(Glu) (SABIO-RK)

Bacillus subtilis: glutamate---tRNA ligase (EC 6.1.1.17), gltX (P22250). Source: A single glutamyl-tRNA synthetase aminoacylates tRNAGlu and tRNAGln in Bacillus subtilis and efficiently misacylates Escherichia coli tRNAGln1 in vitro (PMID 3079749).
  - ATP + tRNA(Glu) + L-Glutamate => AMP + Diphosphate + L-Glutamyl-tRNA(Glu); activated by Regulatory factor beta; rate law Michaelis-Menten; pH 7.2, 30 °C; concentration(tRNA(Glu)) 2.5e-06 M, concentration(L-Glutamate) 0.001 M, concentration(ATP) 0.002 M, kcat 0.05 s^-1, Km(tRNA(Glu)) 1.4e-06 M
  - tRNA(Glu) + L-Glutamate + ATP => AMP + L-Glutamyl-tRNA(Glu) + Diphosphate; rate law Michaelis-Menten; pH 7.2, 30 °C; Km(tRNA(Glu)) 8.3e-07 M, kcat 0.05 s^-1, concentration(tRNA(Glu)) 2.5e-06 M, concentration(L-Glutamate) 0.001 M, concentration(ATP) 0.002 M
Escherichia coli: Ligases forming aminoacyl-tRNA and related compounds (EC 6.1.1).
  - L-Glutamate + ATP + tRNA(Glu) => L-Glutamyl-tRNA(Glu) + AMP + Diphosphate; recombinant; pH 7.2, 37 °C; Km(L-Glutamate) 0.0003 ± 0.0001 M, concentration(ATP) 0.0002 to 0.004 M, concentration(L-Glutamate) 0.003 to 0.02 M, Km(ATP) 8e-05 ± 2e-05 M, kcat/Km(L-Glutamate) 4.4e-06 ± 3.1e-11 M s^-1, concentration(tRNA(Glu)) 1 mg/ml, kcat 0.01 ± 0.005 s^-1, kcat/Km(tRNA(Glu)) 8.4e-06 ± 5.1e-09 M s^-1, Km(tRNA(Glu)) 1.3e-06 ± 2e-07 M
  - L-Glutamate + tRNA(Glu) + ATP => AMP + L-Glutamyl-tRNA(Glu) + Diphosphate; recombinant; pH 7.2, 37 °C; kcat 5.5 ± 1 s^-1, concentration(ATP) 0.0002 to 0.004 M, concentration(L-Glutamate) 0.003 to 0.02 M, kcat/Km(tRNA(Glu)) 5.9e-06 ± 2.2e-06 M s^-1, Km(tRNA(Glu)) 1e-06 ± 2e-07 M, kcat/Km(L-Glutamate) 4.5e-06 ± 2e-08 M s^-1, concentration(tRNA(Glu)) 1 mg/ml, Km(L-Glutamate) 0.00014 ± 4e-05 M
Escherichia coli: glutamate---tRNA ligase (EC 6.1.1.17).
  - tRNA(Glu) + L-Glutamate + ATP => L-Glutamyl-tRNA(Glu) + AMP + Diphosphate; recombinant; pH 7.2, 37 °C; kcat 6.2 s^-1, concentration(L-Glutamate) 0.0001 M, concentration(tRNA(Glu)) 5e-08 to 6e-06 M, Km(tRNA(Glu)) 7.2e-08 M, concentration(ATP) 0.002 M
Escherichia coli: glutamate---tRNA ligase (EC 6.1.1.17), gltX (P04805). Source: Effect of modified nucleotides on Escherichia coli tRNAGlu structure and on its aminoacylation by glutamyl-tRNA synthetase. Predominant and distinct roles of the mnm5 and s2 modifications of U34 (PMID 10583410).
  - tRNA(Glu) + ATP + L-Glutamate => L-Glutamyl-tRNA(Glu) + Diphosphate + AMP; recombinant; pH 7.2, 37 °C; concentration(tRNA(Glu)) 6e-07 M, kcat 6.5 s^-1, concentration(L-Glutamate) 0.0001 M, Km(ATP) 1.1e-07 M, concentration(ATP) 2e-05 to 0.0004 M
  - ATP + tRNA(Glu) + L-Glutamate => AMP + L-Glutamyl-tRNA(Glu) + Diphosphate; recombinant; pH 7.2, 37 °C; kcat 6.5 s^-1, concentration(ATP) 0.002 M, concentration(tRNA(Glu)) 6e-07 M, Km(L-Glutamate) 9.6e-08 M, concentration(L-Glutamate) 2e-05 to 0.0004 M
  - ATP + L-Glutamate + tRNA(Glu) => AMP + L-Glutamyl-tRNA(Glu) + Diphosphate; recombinant; pH 7.2, 37 °C; concentration(ATP) 0.002 M, concentration(tRNA(Glu)) 5e-08 to 6e-06 M, concentration(L-Glutamate) 0.0001 M, Km(tRNA(Glu)) 6e-08 M, kcat 6.5 s^-1
  - tRNA(Glu) + ATP + L-Glutamate => Diphosphate + AMP + L-Glutamyl-tRNA(Glu); recombinant; pH 7.2, 37 °C; concentration(tRNA(Glu)) 1.3e-06 M, kcat 8.5 s^-1, concentration(L-Glutamate) 0.0001 M, Km(ATP) 8e-08 M, concentration(ATP) 2e-05 to 0.0004 M
  - L-Glutamate + ATP + tRNA(Glu) => Diphosphate + AMP + L-Glutamyl-tRNA(Glu); recombinant; pH 7.2, 37 °C; concentration(L-Glutamate) 2e-05 to 0.0004 M, concentration(ATP) 0.002 M, Km(L-Glutamate) 5.6e-08 M, kcat 8.5 s^-1, concentration(tRNA(Glu)) 1.3e-06 M
  - ATP + L-Glutamate + tRNA(Glu) => Diphosphate + L-Glutamyl-tRNA(Glu) + AMP; recombinant; pH 7.2, 37 °C; kcat 8.5 s^-1, concentration(L-Glutamate) 0.0001 M, concentration(tRNA(Glu)) 5e-08 to 6e-06 M, concentration(ATP) 0.002 M, Km(tRNA(Glu)) 1.3e-07 M
  - L-Glutamate + ATP + tRNA(Glu) => Diphosphate + AMP + L-Glutamyl-tRNA(Glu); recombinant; pH 7.2, 37 °C; kcat 1.5 s^-1, concentration(L-Glutamate) 0.0001 M, concentration(ATP) 2e-05 to 0.0004 M, Km(ATP) 3.5e-07 M, concentration(tRNA(Glu)) 0.00012 M
  - tRNA(Glu) + ATP + L-Glutamate => AMP + L-Glutamyl-tRNA(Glu) + Diphosphate; recombinant; pH 7.2, 37 °C; concentration(ATP) 0.002 M, Km(L-Glutamate) 3.4e-08 M, concentration(tRNA(Glu)) 0.00012 M, concentration(L-Glutamate) 2e-05 to 0.0004 M, kcat 1.5 s^-1
  - ATP + tRNA(Glu) + L-Glutamate => Diphosphate + L-Glutamyl-tRNA(Glu) + AMP; recombinant; pH 7.2, 37 °C; concentration(L-Glutamate) 0.0001 M, concentration(ATP) 0.002 M, kcat 1.5 s^-1, Km(tRNA(Glu)) 1.2e-05 M, concentration(tRNA(Glu)) 5e-08 to 6e-06 M
  - L-Glutamate + tRNA(Glu) + ATP => Diphosphate + L-Glutamyl-tRNA(Glu) + AMP; recombinant; pH 7.2, 37 °C; concentration(tRNA(Glu)) 7.2e-07 M, concentration(ATP) 2e-05 to 0.0004 M, Km(ATP) 2.1e-07 M, kcat 6.2 s^-1, concentration(L-Glutamate) 0.0001 M
  - ATP + tRNA(Glu) + L-Glutamate => L-Glutamyl-tRNA(Glu) + AMP + Diphosphate; recombinant; pH 7.2, 37 °C; concentration(L-Glutamate) 2e-05 to 0.0004 M, concentration(tRNA(Glu)) 7.2e-07 M, kcat 6.2 s^-1, concentration(ATP) 0.002 M, Km(L-Glutamate) 2.3e-07 M
  - tRNA(Glu) + L-Glutamate + ATP => AMP + Diphosphate + L-Glutamyl-tRNA(Glu); recombinant; pH 7.2, 37 °C; concentration(L-Glutamate) 0.0001 M, concentration(ATP) 2e-05 to 0.0004 M, kcat 9.6 s^-1, concentration(tRNA(Glu)) 1.2e-05 M, Km(ATP) 7e-08 M
  - L-Glutamate + tRNA(Glu) + ATP => L-Glutamyl-tRNA(Glu) + Diphosphate + AMP; recombinant; pH 7.2, 37 °C; concentration(L-Glutamate) 2e-05 to 0.0004 M, concentration(ATP) 0.002 M, kcat 9.6 s^-1, concentration(tRNA(Glu)) 1.2e-05 M, Km(L-Glutamate) 4.8e-07 M
  - L-Glutamate + tRNA(Glu) + ATP => AMP + L-Glutamyl-tRNA(Glu) + Diphosphate; recombinant; pH 7.2, 37 °C; concentration(tRNA(Glu)) 5e-08 to 6e-06 M, concentration(L-Glutamate) 0.0001 M, kcat 9.6 s^-1, Km(tRNA(Glu)) 1.2e-07 M, concentration(ATP) 0.002 M
Escherichia coli: glutamate---tRNA ligase (EC 6.1.1.17), gltX (P04805). Source: The zinc-binding site of a class I aminoacyl-tRNA synthetase is a SWIM domain that modulates amino acid binding via the tRNA acceptor arm (PMID 14764088).
  - tRNA(Glu) + L-Glutamate + ATP => Diphosphate + AMP + L-Glutamyl-tRNA(Glu); cofactor Zn2+; rate law Michaelis-Menten; recombinant; pH 7.2, 37 °C; concentration(L-Glutamate) 0.0002 M, Km(tRNA(Glu)) 3.2e-07 M, kcat 6.8 s^-1, concentration(ATP) 0.002 M
  - tRNA(Glu) + L-Glutamate + ATP => AMP + L-Glutamyl-tRNA(Glu) + Diphosphate; cofactor Zn2+; concentration(L-Glutamate) 0.0002 M, Km(tRNA(Glu)) 2.3e-07 M, concentration(ATP) 0.002 M, kcat 0.41 s^-1
  - tRNA(Glu) + ATP + L-Glutamate => Diphosphate + L-Glutamyl-tRNA(Glu) + AMP; cofactor Zn2+; kcat 0.41 s^-1, Km(L-Glutamate) 0.0012 M, concentration(ATP) 0.002 M
  - tRNA(Glu) + L-Glutamate + ATP => L-Glutamyl-tRNA(Glu) + AMP + Diphosphate; cofactor Zn2+; rate law Michaelis-Menten; recombinant; pH 7.2, 37 °C; concentration(ATP) 0.002 M, kcat 6.8 s^-1, Km(L-Glutamate) 0.000105 M
Escherichia coli: glutamate---tRNA ligase (EC 6.1.1.17), gltX (P04805). Source: An aminoacyl-tRNA synthetase-like protein encoded by the Escherichia coli yadB gene glutamylates specifically tRNAAsp (PMID 15096594).
  - tRNA(Glu) + ATP + L-Glutamate => Diphosphate + L-Glutamyl-tRNA(Glu) + AMP; rate law Michaelis-Menten; pH 7.2; concentration(tRNA(Glu)) 0.5 mg/ml, concentration(ATP) 0.002 M, Km(L-Glutamate) 3e-05 M, kcat 10 s^-1
  - L-Glutamate + tRNA(Glu) + ATP => Diphosphate + AMP + L-Glutamyl-tRNA(Glu); rate law Michaelis-Menten; pH 7.2; kcat 10 s^-1, concentration(ATP) 0 to 0.002 M, Km(ATP) 6e-05 M
  - L-Glutamate + ATP + tRNA(Glu) => Diphosphate + AMP + L-Glutamyl-tRNA(Glu); inhibited by Glutamol-AMP; rate law Competitive inhibition; pH 7.2; concentration(ATP) 0 to 0.002 M, Ki(Glutamol-AMP) 1e-06 M, concentration(tRNA(Glu)) 0.5 mg/ml
  - L-Glutamate + tRNA(Glu) + ATP => Diphosphate + L-Glutamyl-tRNA(Glu) + AMP; inhibited by Glutamol-AMP; rate law Competitive inhibition; pH 7.2; concentration(ATP) 0.002 M, Ki(Glutamol-AMP) 2e-06 M, concentration(tRNA(Glu)) 0.5 mg/ml, kcat 10 s^-1
Escherichia coli: glutamate---tRNA ligase (EC 6.1.1.17), gltX (P04805). Source: A single glutamyl-tRNA synthetase aminoacylates tRNAGlu and tRNAGln in Bacillus subtilis and efficiently misacylates Escherichia coli tRNAGln1 in vitro (PMID 3079749).
  - tRNA(Glu) + L-Glutamate + ATP => Diphosphate + L-Glutamyl-tRNA(Glu) + AMP; rate law Michaelis-Menten; pH 7.2, 30 °C; concentration(L-Glutamate) 0.001 M, concentration(ATP) 0.002 M, kcat 3.4 s^-1, concentration(tRNA(Glu)) 2.5e-06 M
Escherichia coli: glutamate---tRNA ligase (EC 6.1.1.17), gltX (P04805), glnS (P00962). Source: A chimaeric glutamyl:glutaminyl-tRNA synthetase: implications for evolution (PMID 18817520).
  - ATP + L-Glutamate + tRNA(Glu) => L-Glutamyl-tRNA(Glu) + AMP + Diphosphate; concentration(tRNA(Glu)) 0 to 1e-05 M, concentration(L-Glutamate) 0.0005 M, concentration(ATP) 0.0025 M, kcat 0.005833 s^-1, Km(tRNA(Glu)) 1.86e-06 M
Saccharomyces cerevisiae: glutamate---tRNA ligase (EC 6.1.1.17), GUS1 (P46655), MSE1 (P48525). Source: Role of Arc1p in the Modulation of Yeast Glutamyl-tRNA Synthetase Activity (PMID 15667228).
  - ATP + L-Glutamate + tRNA(Glu) => L-Glutamyl-tRNA(Glu) + AMP + Diphosphate; pH 7.8, 25 °C; concentration(tRNA(Glu)) 8e-08 to 1.25e-06 M, concentration(ATP) 0.002 M, kcat 0.016 s^-1, concentration(L-Glutamate) 3.57e-05 M, concentration(unknown compound) 7.5e-08 M, Km(tRNA(Glu)) 4.5e-07 M
  - ATP + tRNA(Glu) + L-Glutamate => L-Glutamyl-tRNA(Glu) + Diphosphate + AMP; pH 7.8, 37 °C; concentration(Diphosphate) 0.002 M, concentration(ATP) 0.002 M, concentration(L-Glutamate) 0.005 M, concentration(tRNA(Glu)) 2.5e-07 to 6e-06 M, kcat 2.3 s^-1, Km(tRNA(Glu)) 1e-06 M, concentration(unknown compound) 7.5e-08 M
Saccharomyces cerevisiae: glutamate---tRNA ligase (EC 6.1.1.17), MSE1 (P48525), GUS1 (P46655). Source: Role of Arc1p in the Modulation of Yeast Glutamyl-tRNA Synthetase Activity (PMID 15667228).
  - ATP + L-Glutamate + tRNA(Glu) => AMP + L-Glutamyl-tRNA(Glu) + Diphosphate; pH 7.8, 37 °C; kcat 4.4 s^-1, concentration(tRNA(Glu)) 2.5e-07 to 6e-06 M, concentration(unknown compound) 1e-07 M, concentration(Diphosphate) 0.002 M, concentration(L-Glutamate) 0.005 M, Km(tRNA(Glu)) 1e-06 M, concentration(ATP) 0.002 M
Thermosynechococcus elongatus: glutamate---tRNA ligase (EC 6.1.1.17), gltX (Q8DLI5). Source: Crystal structure of a non-discriminating glutamyl-tRNA synthetase (PMID 16876193).
  - tRNA(Glu) + ATP + L-Glutamate => AMP + L-Glutamyl-tRNA(Glu) + Diphosphate; rate law Michaelis-Menten; recombinant; pH 7.5, 37 °C; concentration(unknown compound) 1.8e-06 M, kcat 0.1 ± 0.03 s^-1, kcat/Km(tRNA(Glu)) 1.26e+05 ± 500 M^-1 s^-1, concentration(tRNA(Glu)) 2e-07 to 7e-06 M, concentration(L-Glutamate) 3e-05 M, Km(tRNA(Glu)) 7.9e-07 ± 7e-08 M, concentration(ATP) 0.005 M
Thermus thermophilus: glutamate---tRNA ligase (EC 6.1.1.17), gltX (P27000). Source: Structural basis for anticodon recognition by discriminating glutamyl-tRNA synthetase (PMID 11224561).
  - L-Glutamate + tRNA(Glu) + ATP => L-Glutamyl-tRNA(Glu) + Diphosphate + AMP; rate law Michaelis-Menten; recombinant; pH 7.2, 65 °C; concentration(ATP) 0.004 M, kcat 2.1 s^-1, Km(tRNA(Glu)) 4.7e-06 M, concentration(L-Glutamate) 0.001 M, concentration(tRNA(Glu)) 5e-06 to 0.0002 M
  - tRNA(Glu) + ATP + L-Glutamate => AMP + Diphosphate + L-Glutamyl-tRNA(Glu); rate law Michaelis-Menten; recombinant; pH 7.2, 65 °C; concentration(tRNA(Glu)) 5e-06 to 0.0002 M, concentration(L-Glutamate) 0.001 M, concentration(ATP) 0.004 M, Km(tRNA(Glu)) 4.3e-05 M, kcat 0.18 s^-1
  - L-Glutamate + ATP + tRNA(Glu) => Diphosphate + L-Glutamyl-tRNA(Glu) + AMP; kcat 1.4 s^-1, Km(tRNA(Glu)) 5.5e-05 M, concentration(L-Glutamate) 0.001 M, concentration(tRNA(Glu)) 5e-06 to 0.0002 M, concentration(ATP) 0.004 M
  - ATP + tRNA(Glu) + L-Glutamate => Diphosphate + L-Glutamyl-tRNA(Glu) + AMP; concentration(ATP) 0.004 M, Km(tRNA(Glu)) 8.5e-05 M, concentration(tRNA(Glu)) 5e-06 to 0.0002 M, kcat 1.5 s^-1, concentration(L-Glutamate) 0.001 M